Signaling events leading to MYC and YAP upregulation
ERK and p38 MAPK activities determine sensitivity to PI3K/mTOR inhibition via regulation of MYC and YAP. Taru Muranen, et al. Cancer Res. ;76(24):7168-7180. PMC5161652, F7

Model of signaling events leading to MYC and YAP upregulation. (A) In KRAS WT cells, inhibition of PI3K/mTOR leads to up-regulation of p38 through activated DNA damage pathway (and inhibition of CREB and MYC), and upregulation of receptor tyrosine kinases, with only a minor increase in p-ERK. (B) In KRAS mutant background, increased MEK/ERK-signaling leads to slightly higher MYC levels, but high p-p38 still opposes MYC, CREB and YAP. (C) In KRAS mutant cells that have down-regulated p38 activity by relieving DNA damage response through an unknown mechanism, suppression of MYC and CREB is relieved and YAP is upregulated.

Text mining of the figure suggests these Homo sapiens genes: KRAS, MTOR, MYC
Text mining of the figure suggests these Mus musculus genes: Kras, Mtor, Myc
